MNXR204349: reaction in the MetaNetX namespace

Reaction: 14,15-EET (MNXM1560303) [side 1] = 14,15-EET (MNXM1560303) [side 2]
Mass and charge balanced. Transport between compartments.

The same reaction in each source database:
- VMH C14771UPKt: 14,15-EET [extracellular] => 14,15-EET [cytosol]
